One subsystem of OptFlux repository model iTO977, a genome-scale metabolic model of Saccharomyces cerevisiae S288C: 5 reactions and 8 genes.

- 5-methylthio-5-deoxy-D-ribose 1-phosphate_C6H13O7PS -> 5-methylthio-5-deoxy-D-ribulose 1-phosphate in the cytoplasm. 5'-methylthioribose-1-phosphate isomerase, encoded by MRI1.
- 5-methylthio-5-deoxy-D-ribulose 1-phosphate -> 5-methylthio-2,3-dioxopentyl phosphate in the cytoplasm. 5'-methylthioribulose-1-phosphate dehydratase, encoded by MDE1.
- 5-methylthio-2,3-dioxopentyl phosphate -> phosphate_H3O4P + 1,2-dihydroxy-3-keto-5-methylthiopentene in the cytoplasm. 2,3-dioxomethiopentane-1-phosphate enolase/phosphatase, encoded by UTR4.
- 1,2-dihydroxy-3-keto-5-methylthiopentene + O2_O2 -> 2-oxo-4-methylthiobutanoate + formate_CH2O2 in the cytoplasm. acireductone dioxygenase, encoded by ADI1.
- 2-oxo-4-methylthiobutanoate + L-glutamate_C5H9NO4 -> 2-oxoglutarate_C5H6O5 + L-methionine_C5H11NO2S in the cytoplasm. Branched-chain-amino-acid aminotransferase, cytosolic, encoded by ((BAT1 and BAT2) and ARO8) and ARO9.

Subsystem: Cysteine and methionine metabolism